EC 1.5.1.16: D-lysopine dehydrogenase (BRENDA)
Synonyms: D(+)-lysopine dehydrogenase, D-lysopine synthase, dehydrogenase, D-lysopine, lysopine dehydrogenase, Lysopine synthase
KEGG pathways: Lysine degradation

Protein in Nicotiana tabacum: leaf tumors initiated by infection with Agrobacterium tumefaciens, strain B6S3 [Otten 1977]; studied in [Otten 1982, Schröder 1981a, Schröder 1981b]
Natural substrates and products in Nicotiana tabacum: N2-(D-1-carboxyethyl)-L-lysine + NADP+ + H2O <=> L-lysine + pyruvate + NADPH [Otten 1977]; N2-(D-1-carboxyethyl)-L-ornithine + NADP+ + H2O <=> L-ornithine + pyruvate + NADPH [Otten 1977]
Substrates and products in Nicotiana tabacum: D-(+)-octopine + pyruvate + NADH + H+ <=> ? [Otten 1977]; L-arginine + pyruvate + NADH + H+ <=> ? [Otten 1977]; L-citrulline + pyruvate + NADH + H+ <=> ? [Otten 1977]; L-glutamine + pyruvate + NADH + H+ <=> ? [Otten 1977]; L-histidine + pyruvate + NADH + H+ <=> ? [Otten 1977]; L-methionine + pyruvate + NADH + H+ <=> ? [Otten 1977]; N2-(D-1-carboxyethyl)-L-lysine + NADP+ + H2O <=> L-lysine + pyruvate + NADPH (N2-(D-1-carboxyethyl)-L-lysine is identical with lysopine, in the reverse reaction L-methionine, L-ornithine, L-arginine, L-histidine, L-glutamine can act instead of L-lysine) [Otten 1977]; N2-(D-1-carboxyethyl)-L-lysine + NADP+ + H2O -> L-lysine + pyruvate + NADPH [Otten 1982]
Cofactors in Nicotiana tabacum: NADH [Otten 1977]; NADPH [Otten 1977]
KM in Nicotiana tabacum: 0.003 mM for NADPH [Otten 1977]; 0.01 mM for NADP+ [Otten 1977]; 0.16 mM for D(+)-lysopine [Otten 1977]; 0.23 mM for pyruvate [Otten 1977]; 0.56 mM for L-lysine [Otten 1977]; 0.8 mM for D-(+)-octopine [Otten 1977]; 1.3 mM for L-methionine [Otten 1977]; 2.3 mM for L-ornithine [Otten 1977]; 4.4 mM for L-arginine [Otten 1977]; 6.1 mM for L-glutamine [Otten 1977]; 6.1 mM for L-histidine [Otten 1977]; 17.1 mM for L-citrulline [Otten 1977]
Specific activity in Nicotiana tabacum: 1.045 µmol/min/mg [Otten 1977]
Source tissue in Nicotiana tabacum: crown gall (leaves infected with Agrobacterium tumefaciens strain B6S3) [Otten 1977]; crown gall [Otten 1982]
Molecular weight in Nicotiana tabacum: 39000 SDS-PAGE [Schröder 1981b]
pH optimum in Nicotiana tabacum: 6.2 (L-arginine) [Otten 1977]; 6.3 (L-methionine) [Otten 1977]; 6.7 (L-ornithine) [Otten 1977]; 8.9 (lysopine) [Otten 1977]; 9.1 (N2-(D-1-carboxyethyl)-L-ornithine i.e. octopine) [Otten 1977]
Temperature optimum in Nicotiana tabacum: 30 °C (assay at) [Otten 1977]
Storage in Nicotiana tabacum: -20°C, many weeks [Otten 1977]; 4°C, some days [Otten 1977]
Cloning in Nicotiana tabacum: DNA fragment encodes for a fusion protein of chloramphenicol acetyltransferase and a part of lysopine dehydrogenase [Schröder 1981a]
Purification in Nicotiana tabacum: leaf tumors initiated by infection with Agrobacterium tumefaciens, partial [Otten 1977]
Organism in Nicotiana tabacum: tobacco crown gall line A6-S1 [Schröder 1981b]

Protein in Mytilus edulis: marine mussel [Coughlan 1996]
Substrates and products in Mytilus edulis: L-arginine + pyruvate + NADH + H+ <=> ? [Coughlan 1996]; L-canavanine + pyruvate + NADH + H+ <=> ? [Coughlan 1996]; no substrate: L-citrulline [Coughlan 1996]; N2-(D-1-carboxyethyl)-L-lysine + NADP+ + H2O -> L-lysine + pyruvate + NADPH (enzyme also utilizes L-arginine) [Coughlan 1996]; N2-(D-1-carboxyethyl)-L-ornithine + NADP+ + H2O -> L-ornithine + pyruvate + NADPH (enzyme also utilizes canavanine instead of L-ornithine) [Coughlan 1996]
Cofactors in Mytilus edulis: NADH [Coughlan 1996]
KM in Mytilus edulis: 1.1 mM for L-arginine [Coughlan 1996]; 1.8 mM for L-lysine [Coughlan 1996]; 1.8 mM for L-canavanine [Coughlan 1996]; 6 mM for L-ornithine [Coughlan 1996]
Purification in Mytilus edulis: homogeneity [Coughlan 1996]

Protein in Kalanchoe daigremontiana: internode segments infected with Agrobacterium tumefaciens strain B6S3 [Otten 1982]; tumors induced by Agrobacterium tumefaciens strains: AB-3, AT-6, Hm-1 [Otten 1985]
Substrates and products in Kalanchoe daigremontiana: N2-(D-1-carboxyethyl)-L-lysine + NADP+ + H2O -> L-lysine + pyruvate + NADPH [Otten 1982]; N2-(D-1-carboxyethyl)-L-lysine + NADP+ + H2O -> L-lysine + pyruvate + NADPH (cells transformed with AB-3, AT-6 or Hm1 mainly produce lysopine and octopine from L-lysine or L-arginine, cells transformed with B6S3 convert L-methionine, L-arginine, L-histidine, L-lysine into the corresponding opines) [Otten 1985]
Source tissue in Kalanchoe daigremontiana: crown gall (internode segments infected with Agrobacterium tumefaciens strain B6S3) [Otten 1982]; crown gall (induced in stem segments of Kalanchoe daigremontiana with Agrobacterium tumefaciens strains AB-3, AT-6, Hm-1) [Otten 1985]
Purification in Kalanchoe daigremontiana: internode segments infected with Agrobacterium tumefaciens strain B6S3 [Otten 1982]

Protein in Datura inoxia / Helianthus annuus / Nicotiana glauca x Nicotiana langsdorffii: studied in [Otten 1982]
Substrates and products in Datura inoxia / Helianthus annuus / Nicotiana glauca x Nicotiana langsdorffii: N2-(D-1-carboxyethyl)-L-lysine + NADP+ + H2O -> L-lysine + pyruvate + NADPH [Otten 1982]

Protein in no activity in Brugmansia sanguinea: studied in [Otten 1982]

References:
[Coughlan 1996] Coughlan, M.; O'Carra, P. The lysopine and octopine dehydrogenase activities of Mytilus edulis are catalyzed by a single enzyme (1996), Biochem. Soc. Trans., 24, 128S.
[Otten 1977] Otten, L.A.B.M.; Vreugdenhil, D.; Schilperoort, R.A. Properties of D(+)-lysopine dehydrogenase from crown gall tumour tissue (1977), Biochim. Biophys. Acta, 485, 268-277.
[Otten 1982] Otten, L. Lysopine dehydrogenase activity as an early marker in crown gall transformation (1982), Plant Sci. Lett., 25, 15-27.
[Otten 1985] Otten, L.; Szegedi, E. Crown galls induced by octopine-degrading biotype 3 strains of Agrobacterium tumefaciens contain a new form of lysopine dehydrogenase (1985), Plant Sci., 40, 81-85.
[Schröder 1981a] Schröder, J.; Hillebrand, A.; Klipp, W.; Puhler, A. Expression of plant tumor-specific proteins in minicells of Escherichia coli: a fusion protein of lysopine dehydrogenase with chloramphenicol acetyltransferase (1981), Nucleic Acids Res., 9, 5187-5202.
[Schröder 1981b] Schröder, J.; Schröder, G.; Huisman, H.; Schilperoort, R.A.; Schell, J. The mRNA for lysopine dehydrogenase in plant tumor cells is complementary to a Ti-plasmid fragment (1981), FEBS Lett., 129, 166-168.